4,4'-diaponeurosporen-1,1-diol (cpd32862) in ModelSEED biochemistry

formula C30H42O2, charge 0, mass 434.661; SMILES CC(C)=CCC/C(C)=C/C=C/C(C)=C/C=C/C=C(C)/C=C/C=C(C)/C=C/C=C(\C)C(O)O; InChIKey NMFPDKABGIEWJX-ORIYTCASSA-N

MetaCyc CPD-20649

Formed in:
- O2 + Donor-H2 + 4,4'-diaponeurosporen-1-ol <=> H2O + Acceptor + 4,4'-diaponeurosporen-1,1-diol (rxn47283)
Consumed in:
- 4,4'-diaponeurosporen-1,1-diol <=> H2O + 4,4'-Diaponeurosporen-4-al (rxn40979)